Pathway figure: Redoxosome formation in IL-1 signaling
Paper: Basic Principles and Emerging Concepts in the Redox Control of Transcription Factors. Regina Brigelius-Flohé, et al. Antioxid Redox Signal. 2011 Oct 15;15(8):2335-2381. PMC3166203, FIG. 13
Candidate Homo sapiens genes, from OCR of the figure and alias matching: SOD1, IRAK1, TRAF6, RAC1, MYD88

Caption: Redoxosome formation in IL-1 signaling. Redoxosome (redox active endosomes which produce O2•−/H2O2) formation has been demonstrated for the activation of NOX2 by IL-1 in MCF7 cells (). After docking of IL-1 to IL-1R1 MyD88 is recruited as effector, and initiates endosome formation. Then, Rac-1 in its GTP-bound conformation together with superoxide dismutase 1 (SOD1) is transferred to the membrane, resulting in the recruitment of the second effector, NOX2 with all its subunits. O2•− produced by NOX leaves the endosome via anionic channels (AC) and is dismutated to H2O2 by SOD1. This creates an oxidative environment, which promotes docking of IRAK and TRAF6 to the receptor complex finally leading to NF-κB activation. An analogous pathway works in TNF signaling where TRADD and RIP1 are recruited instead of MyD88 and TRAF2 instead of TRAF6.
